Zkscan17 (MGI:MGI:2679270)
GO-CAM causal activity model. Organism: Mus musculus.

Annotated activities:
- Zkscan17 has DNA binding [PMID 15169884]
- Zkscan17 has identical protein binding; input Zkscan17 [PMID 20538088]
- Zkscan17 has identical protein binding [PMID 20538088]
- Zkscan17 acts causally upstream of or within negative regulation of transcription by RNA polymerase II [PMID 15169884]
- Zkscan17 has protein binding; input Zkscan17 [PMID 20538088]
- Zkscan17 has protein binding; input Nsd1 [PMID 15169884]
Other statements:
- Zkscan17 (located in not nuclear body) [PMID 20538088]
- Zkscan17 (located in nuclear body) [PMID 20538088]
- Zkscan17 (located in nucleus) [PMID 20538088]